EC 3.2.1.23: beta-galactosidase (BRENDA) (part 7 of 15)
Reaction: beta-D-galactopyranosyl-(1-4)-beta-D-galactopyranosyl-(1-6)-beta-D-galactopyranosyl-(1-3)-beta-D-galactopyranose + 3 H2O = 4 beta-D-galactopyranose

Cieslinski, H.; Kur, J.; Bialkowska, A.; Baran, I.; Makowski, K.; Turkiewicz, M. Cloning, expression, and purification of a recombinant cold-adapted beta-galactosidase from antarctic bacterium Pseudoalteromonas sp. 22b (2005), Protein Expr. Purif., 39, 27-34.
Organisms: Pseudoalteromonas sp., Pseudoalteromonas sp. 22b
Protein: lacZ (Q6RGS1) [Pseudoalteromonas sp., Pseudoalteromonas sp. 22b]
Substrates and products: lactose + H2O -> D-glucose + D-galactose (90% of milk lactose is hydrolyzed during 6 h at 30°C and during 28 h at 15°C) [Pseudoalteromonas sp., Pseudoalteromonas sp. 22b]; o-nitrophenyl-beta-D-galactoside + H2O -> o-nitrophenol + beta-D-galactose [Pseudoalteromonas sp., Pseudoalteromonas sp. 22b]; p-nitrophenyl-beta-D-galactoside + H2O -> p-nitrophenol + beta-D-galactose (58% higher activity than with o-nitrophenyl-beta-D-galactoside) [Pseudoalteromonas sp., Pseudoalteromonas sp. 22b]
pH optimum: 6-8 [Pseudoalteromonas sp.]
Temperature optimum: 40 °C [Pseudoalteromonas sp.]
Temperature range: 10-40 °C (10°C: 20% of maximal activity, 40°C: optimum) [Pseudoalteromonas sp.]
Thermal stability: 50 °C (10 min, complete loss of activity) [Pseudoalteromonas sp.]
Cloning: expression in Escherichia coli [Pseudoalteromonas sp.]
Application: nutrition (recombinant Pseudoalteromonas sp. 22b beta-galactosidase could be applied at refrigeration temperatures for production of lactose-reduced dairy products) [Pseudoalteromonas sp.]

Maier, A.B.; Westendorp, R.G.; VAN Heemst, D. beta-Galactosidase activity as a biomarker of replicative senescence during the course of human fibroblast cultures (2007), Ann. N. Y. Acad. Sci., 1100, 323-332.
Organisms: Homo sapiens
Natural substrates and products: the enzyme activity is correlated with the senescence of cells, overview
Substrates and products: 5-bromo-4-chloro-3-indolyl-beta-D-galactoside + H2O -> 5-bromo-4-chloroindol + beta-D-galactose
Specific activity: in vivo enzyme activity in different fibroblast lines, cells in different growth stages, overview
Source tissue: fibroblast (low activity during exponential growth phase, but increasing activity during decreasing culture growth and decreased mitotic activity)
pH optimum: 6 (assay at)
Temperature optimum: 37 °C (assay at)
Application: analysis (the enzyme is a reliable marker for the course of replicative cell senescence); diagnostics (the enzyme is a reliable marker for the course of replicative cell senescence)

Adalberto, P.R.; Massabni, A.C.; Goulart, A.J.; Contiero, J.; Carmona, E.C.; Cardello, L.; Monti, R. Production of beta-galactosidase by Trichoderma reesei FTKO-39 in wheat bran: partial purification of two isozymes (2006), Appl. Biochem. Biotechnol., 133, 163-170.
Organisms: Trichoderma reesei, Trichoderma reesei FTKO-39
Protein: two isozymes BGT I and BGT II [Trichoderma reesei, Trichoderma reesei FTKO-39]
Natural substrates and products: lactose + H2O -> D-glucose + D-galactose [Trichoderma reesei, Trichoderma reesei FTKO-39]
Substrates and products: 2-nitrophenyl beta-D-galactopyranoside + H2O -> 2-nitrophenol + beta-D-galactose [Trichoderma reesei, Trichoderma reesei FTKO-39]
Metals and ions: Mg2+ [Trichoderma reesei]
KM: 1.65 mM for 2-nitrophenyl-beta-D-galactopyranoside (pH 7.5, 30°C, isozyme BGT I) [Trichoderma reesei]; 2.66 mM for lactose (pH 7.5, 35°C, isozyme BGT I) [Trichoderma reesei]; 19.01 mM for lactose (pH 7.5, 35°C, isozyme BGT II) [Trichoderma reesei]; 21.68 mM for 2-nitrophenyl-beta-D-galactopyranoside (pH 7.5, 30°C, isozyme BGT II) [Trichoderma reesei]
Specific activity: 20.33 µmol/min/mg (purified isozyme BGT II) [Trichoderma reesei]; 31.25 µmol/min/mg (purified isozyme BGT I) [Trichoderma reesei]
Source tissue: culture is grown on wheat bran supplemented with MgCl2 and lactose as the carbon source [Trichoderma reesei]
pH optimum: 4 (isozyme BGT I) [Trichoderma reesei]; 6.5 (isozyme BGT II) [Trichoderma reesei]
pH range: 3-8.5 [Trichoderma reesei]
Temperature optimum: 65 °C (isozymes BGT I and BGT II) [Trichoderma reesei]
Temperature range: 20-90 °C [Trichoderma reesei]
pH stability: 3-10 (isozyme BGT I shows 90% remaining activity within this range after 30 min, while isozyme BGT II shows only 50% activity after 30 min) [Trichoderma reesei]
Thermal stability: 65 °C (the half-lives are 128 min and 118 min for purified isozymes BGT I and BGT II, respectively) [Trichoderma reesei]
Purification: native isozymes BGT I and BGT II by ammonium sulfate fractionation, anion exchange chromatography, and gel filtration, isozyme BGT I id purified 13fold, and isozyme BGT II 8.4fold [Trichoderma reesei]
Names used: BGT I [Trichoderma reesei]; BGT II [Trichoderma reesei]

O'Connell, S.; Walsh, G. Purification and properties of a beta-galactosidase with potential application as a digestive supplement (2007), Appl. Biochem. Biotechnol., 141, 1-14.
Organisms: Kluyveromyces marxianus, Kluyveromyces marxianus DSM 5418
Protein: LAC4 (P00723), Q6QTF4 (strain DSM5418; LAC4 (P00723): strain DSM 5418; Q6QTF4: strain DSM 5418) [Kluyveromyces marxianus]; strain DSM5418 [Kluyveromyces marxianus DSM 5418]
Natural substrates and products: lactose + H2O -> D-glucose + D-galactose (the enzyme is involved in lactose hydrolysis in the small intestine of the host organism) [Kluyveromyces marxianus]
Substrates and products: 2-nitrophenyl beta-D-galactopyranoside + H2O -> 2-nitrophenol + beta-D-galactose [Kluyveromyces marxianus]; 2-nitrophenyl beta-D-galactoside + H2O -> 2-nitrophenol + D-galactose [Kluyveromyces marxianus, Kluyveromyces marxianus DSM 5418]; 4-nitrophenyl beta-D-galactopyranoside + H2O -> 4-nitrophenol + beta-D-galactose [Kluyveromyces marxianus]; 4-nitrophenyl beta-D-galactoside + H2O -> 4-nitrophenol + D-galactose [Kluyveromyces marxianus, Kluyveromyces marxianus DSM 5418]; lactose + H2O -> D-glucose + D-galactose [Kluyveromyces marxianus]; lactose + H2O -> D-galactose + D-glucose [Kluyveromyces marxianus, Kluyveromyces marxianus DSM 5418]
Inhibitors (-): D-galactose (5 mM, 93% residual activity) [Kluyveromyces marxianus]; D-glucose (5 mM, 86% residual activity) [Kluyveromyces marxianus]; isopropyl beta-D-thiogalactoside (5 mM, 91% residual activity) [Kluyveromyces marxianus]; no or poor inhibition by D-glucose, D-galactose, IPTG, and sucrose; no or poor inhibition by D-glucose, D-galactose, IPTG, and sucrose [Kluyveromyces marxianus]
KM: 4 mM for lactose (pH 6.8) [Kluyveromyces marxianus]; 4 mM for lactose (pH 6.8, 37°C) [Kluyveromyces marxianus]; 4.1 mM for 2-nitrophenyl-beta-D-galactopyranoside (pH 6.8, 37°C) [Kluyveromyces marxianus]; 4.7 mM for 2-nitrophenyl-beta-D-galactoside (pH 6.8) [Kluyveromyces marxianus]; 7.1 mM for 4-nitrophenyl-beta-D-galactoside (pH 6.8) [Kluyveromyces marxianus]; 7.1 mM for 4-nitrophenyl-beta-D-galactopyranoside (pH 6.8, 37°C) [Kluyveromyces marxianus]
kcat: 6300 s-1 for lactose (pH 6.8) [Kluyveromyces marxianus]; 6300 s-1 for lactose (pH 6.8, 37°C) [Kluyveromyces marxianus]; 8559 s-1 for 2-nitrophenyl-beta-D-galactoside (pH 6.8) [Kluyveromyces marxianus]; 8559 s-1 for 2-nitrophenyl-beta-D-galactopyranoside (pH 6.8, 37°C) [Kluyveromyces marxianus]; 270000 s-1 for 4-nitrophenyl-beta-D-galactopyranoside (pH 6.8, 37°C) [Kluyveromyces marxianus]; 2700000 s-1 for 4-nitrophenyl-beta-D-galactoside (pH 6.8) [Kluyveromyces marxianus]
Specific activity: 790 µmol/min/mg (pH 6.8) [Kluyveromyces marxianus]; 790.6 µmol/min/mg (purified enzyme) [Kluyveromyces marxianus]
Post-translational modification: no glycoprotein [Kluyveromyces marxianus]; proteolytic modification (pancreatin activates the beta-galactosidase due to a partial proteolytic cleavage yielding a more active enzyme form) [Kluyveromyces marxianus]
Subunits: dimer (2 * 123000, SDS-PAGE) [Kluyveromyces marxianus]; peptide mass fingerprinting [Kluyveromyces marxianus]
Molecular weight: 123000 Da (2 * 123000, SDS-PAGE) [Kluyveromyces marxianus]; 251000 Da (gel filtration) [Kluyveromyces marxianus]; 251000 Da (PAGE) [Kluyveromyces marxianus]
pH optimum: 6.8 [Kluyveromyces marxianus]
pH range: 3.5-10 (about 50% of maximal activity between pH 5.6 and pH 7.8) [Kluyveromyces marxianus]
Temperature optimum: 37 °C [Kluyveromyces marxianus]
Temperature range: 22-50 °C (temperature profile, about 50% of maximal activity between 20°C and 45°C) [Kluyveromyces marxianus]
pI: 5.1 (isoelectric focusing) [Kluyveromyces marxianus]
Stability: the unpurified beta-galactosidase displays a high level of stability when exposed to simulated intestinal conditions in vitro for 4 h [Kluyveromyces marxianus]; the unpurified enzyme displays a high level of stability when exposed to simulated intestinal conditions in vitro for 4 h [Kluyveromyces marxianus]
Purification: native enzyme 115fold to homogeneity by gel filtration, and anion exchange and hydroxylapatite chromatography [Kluyveromyces marxianus]
Application: medicine (use of enzyme as a digestive supplement) [Kluyveromyces marxianus]; nutrition (the enzyme has a potential application as a digestive supplement) [Kluyveromyces marxianus]; nutrition (use of enzyme as a digestive supplement) [Kluyveromyces marxianus]

Shipkowski, S.; Brenchley, J.E. Bioinformatic, genetic, and biochemical evidence that some glycoside hydrolase family 42 beta-galactosidases are arabinogalactan type I oligomer hydrolases (2006), Appl. Environ. Microbiol., 72, 7730-7738.
Organisms: Bacillus subtilis
Protein: genes yesZ, lacA and galA
Natural substrates and products: galactan + H2O -> ? (the GHF 42 enzyme LacA can act on the oligosaccharides released by the GH53 enzyme GalA from galactan, overview); galactotetraose + H2O -> beta-D-galactose (the GHF 42 enzyme LacA can act on the oligosaccharides released by the GH53 enzyme GalA from galactan, overview); regulation and physiologic functions of LacA and GalA, GH42 and GH53 enzymes, overview
Substrates and products: 2-nitrophenyl beta-D-galactopyranoside + H2O -> 2-nitrophenol + beta-D-galactose; 4-nitrophenyl beta-D-galactopyranoside + H2O -> 4-nitrophenol + beta-D-galactose; 5-bromo-4-chloro-3-indolyl-beta-D-galactopyranoside + H2O -> 5-bromo-4-chloroindol + beta-D-galactose; enzyme substrate specificity, overview
Inhibitors (-): Co2+ (recombinant LacA); Cu2+ (recombinant LacA); Zn2+ (recombinant LacA)
Localisation: extracellular (GH53 enzyme GalA); intracellular (GH42 enzyme LacA)
Variants: construction of LacA and GalA knockout mutants, the increased beta-galactosidase activity generated in response to the addition of galactan is eliminated by inactivating lacA or galA but unaffected by the inactivation of yesZ, overview
pH optimum: 6-6.5 (recombinant LacA)
Temperature optimum: 50 °C (recombinant LacA)
Temperature range: 40-60 °C
Thermal stability: 50 °C (purified recombinant LacA, stable up to)
Cloning: genes yesZ, lacA and galA, genetic organization, library construction and screening for 5-bromo-4-chloro-3-indolyl-beta-D-galactopyranoside hydrolyzing activity, expression of His-tagged enzymes in Escherichia coli, cells expressing LacA with GalA gain the ability to use galactan as a carbon source
Purification: recombinant His-tagged LacA from Escherichia coli by nickel affinity chromatography
Names used: GALA; galactanase; LacA; the enzymes LacAand YesZ, and GalA belong to the glycosyl hydrolase families 42 and 43, respectively; YesZ

Xiong, A.S.; Peng, R.H.; Zhuang, J.; Li, X.; Xue, Y.; Liu, J.G.; Gao, F.; Cai, B.; Chen, J.M.; Yao, Q.H. Directed evolution of a beta-galactosidase from Pyrococcus woesei resulting in increased thermostable beta-glucuronidase activity (2007), Appl. Microbiol. Biotechnol., 77, 569-578.
Organisms: Pyrococcus woesei
Protein: O52629 (wild-type gene hlacz-sh; gene hlacz-sh)
Substrates and products: 2-nitrophenyl beta-D-galactopyranoside + H2O -> 2-nitrophenol + beta-D-galactose; 4-nitrophenyl beta-D-galactopyranoside + H2O -> 4-nitrophenol + beta-D-galactose
Variants: T29A/V213I/L217M/N277H/I387V/R491C/N496D (large range mutant screening after direct chemical evolution, the mutant variant YG6762 has nucleotide changes in 13 sites: T30C, A85G, C621A, G637A, T649A, A829V, T912G, C924T, A1159G, G1242C, C1471T, A1486G, and C1497A, the mutant YG6762 shows 4.9-7.5fold increased activity, dependent on the reaction temperature, but decreased thermostability, compared to the wild-type enzyme, overview, revertion of the mutation at each single of the 8 mutation sites results in decreased activity of the altered mutant, especially when reverting residue 277 to Asn, overview)
Subunits: three-dimensional structure analysis and molecular modeling, overview
pH optimum: 4.5 (mutant YG6762); 5.5 (wild-type enzyme YH4502)
Temperature optimum: 90 °C
Thermal stability: 100 °C (the mutant enzyme YG6762 shows 40% remaining activity after 1 h, and 30% remaining activity after 2 h, wild-type enzyme YH4502 shows over 75% remaining actiivty after 1 h, and more than 50% remiaing activity after 2 h)
Cloning: gene hlacz-sh, chemical synthesis of the gene derived from Pyrococcus woesei for direct evolution, DNA and amino acid sequence determination and anaylsis, library construction, expression of wild-type and mutant enzymes in Escherichia coli strain Rosetta-Blue (DE3)
Names used: YH4502

Pollard, H.B.; Steers, E. Bacillus megaterium, KM beta-galactosidase: purification by affinity chromatography and characterization of the active species (1973), Arch. Biochem. Biophys., 158, 650-661.
Organisms: Priestia megaterium, Priestia megaterium KM / ATCC 13632
Substrates and products: 2-nitrophenyl beta-D-galactopyranoside + H2O -> 2-nitrophenol + beta-D-galactose [Priestia megaterium, Priestia megaterium KM / ATCC 13632]
Inhibitors (-): 4-aminophenyl beta-D-thiogalactopyranoside [Priestia megaterium]
Subunits: dimer (2 * 120000, SDS-PAGE) [Priestia megaterium]
Molecular weight: 120000 Da (2 * 120000, SDS-PAGE) [Priestia megaterium]
pH optimum: 7.2 (assay at) [Priestia megaterium]
Temperature optimum: 31 °C (assay at) [Priestia megaterium]
Purification: native enzyme to homogeneity by 4-aminophenyl beta-D-thiogalactopyranoside affinity chromatography [Priestia megaterium]
Renaturation: denatured protein from 8 M urea is renatured by dialysis and addition of free and active monomer [Priestia megaterium]

Ladero, M.; Ruiz, G.; Pessela, B.C.; Vian, A.; Santos, A.; Garcia-Ochoa, F. Thermal and pH inactivation of an immobilized thermostable beta-galactosidase from Thermus sp. strain T2: Comparison to the free enzyme (2006), Biochem. Eng. J., 31, 14-24.
Organisms: Thermus sp.
Natural substrates and products: lactose + H2O -> D-glucose + D-galactose
Substrates and products: 2-nitrophenyl beta-D-galactopyranoside + H2O -> 2-nitrophenol + beta-D-galactose
KM: kinetic modelling of the thermal and pH inactivation of the free and an immobilized form of the enzyme, detailed overview
Variants: enzyme immobilization on acid-cleaned, silanized support
pH optimum: 7.2 (assay at)
Temperature optimum: 37 °C (assay at)
pH stability: 3-5.5 (kinetic modelling of the thermal and pH inactivation of the free and an immobilized form of the enzyme, inactivation mechanism, detailed overview); 9-13 (kinetic modelling of the thermal and pH inactivation of the free and an immobilized form of the enzyme, inactivation mechanism, detailed overview)
Thermal stability: 60-90 °C (kinetic modelling of the thermal and pH inactivation of the free and an immobilized form of the enzyme, inactivation mechanism, detailed overview)
Cloning: expression in Escherichia coli strain JM109
Purification: recombinant enzyme from Escherichia coli strain JM109

Kestwal, R.M.; Bhide, S.V. Purification of beta-galactosidase from Erythrina indica: involvement of tryptophan in active site (2007), Biochim. Biophys. Acta, 1770, 1506-1512.
Organisms: Erythrina variegata
Substrates and products: 4-nitrophenyl beta-D-galactopyranoside + H2O -> 4-nitrophenol + beta-D-galactose
Inhibitors (-): beta-D-galactose (product inhibition); diethyldicarbonate; Hg2+ (complete inhibition at 5 mM); no inhibition by PMSF, DTNB, phenyl glyoxal, N-acetyl imidazole, and N,N'-dicyclohexyl carbodiimide; N-bromosuccimide (strong inhibition, attacks a tryptophan residue); Zn2+ (complete inhibition at 5 mM)
KM: 2.6 mM for 4-nitrophenyl-beta-D-galactopyranoside (pH 4.6, 30°C)
Specific activity: 109 µmol/min/mg (purified enzyme)
Source tissue: seed
Post-translational modification: glycoprotein (the enzyme is less glycosylated than other glycosidases)
Subunits: dimer
Molecular weight: 74000 Da (gel filtration); 78000 Da (SDS-PAGE)
pH optimum: 4.4
Temperature optimum: 50 °C
Purification: native enzyme 135fold by ammonium sulfate fractionation, concanavalin A affinity chromatography, anion and cation exchange chromatography, and gel filtration to homogeneity

Walsh, R.; Martin, E.; Darvesh, S. A versatile equation to describe reversible enzyme inhibition and activation kinetics: modeling beta-galactosidase and butyrylcholinesterase (2007), Biochim. Biophys. Acta, 1770, 733-746.
Organisms: Kluyveromyces lactis
Substrates and products: 2-nitrophenyl beta-D-galactopyranoside + H2O -> 2-nitrophenol + beta-D-galactose
Inhibitors (-): imidazole (inhibition mechanism and kinetics, modeling, overview)
Ki: detailed inhibition kinetics, overview
KM: detailed kinetics, overview
Source tissue: commercial preparation
pH optimum: 7.5 (assay at)
Temperature optimum: 22 °C (assay at)

Di Lauro, B.; Strazzulli, A.; Perugino, G.; La Cara, F.; Bedini, E.; Corsaro, M.M.; Rossi, M.; Moracci, M. Isolation and characterization of a new family 42 beta-galactosidase from the thermoacidophilic bacterium Alicyclobacillus acidocaldarius: identification of the active site residues (2008), Biochim. Biophys. Acta, 1784, 292-301.
Organisms: Alicyclobacillus acidocaldarius
Protein: Q0R5R5 (subsp. rittmanii, a thermoacidophilic bacterium, strain ATCC 27009)
Reaction and mechanism: beta-D-galactopyranosyl-(1-4)-beta-D-galactopyranosyl-(1-6)-beta-D-galactopyranosyl-(1-3)-beta-D-galactopyranose + 3 H2O = 4 beta-D-galactopyranose (catalytic mechanism, active site structure,Glu157 acts as the acid/base in the catalytic reaction)
Substrates and products: 2-nitrophenyl beta-D-galactopyranoside + H2O -> 2-nitrophenol + beta-D-galactose; 2-nitrophenyl-beta-D-fucopyranoside + H2O -> 2-nitrophenol + beta-D-fucose; 4-nitrophenyl beta-D-galactopyranoside + H2O -> 4-nitrophenol + beta-D-galactose; 4-nitrophenyl-alpha-L-arabinopyranoside + H2O -> 4-nitrophenol + alpha-L-arabinose; lactose + H2O -> D-glucose + D-galactose; lactulose + H2O -> D-fructose + D-galactose; the enzyme is very specific for glycosides with an axial C4-OH at their non-reducing end, no activity with cellobiose, glucosides, or xylosides
Metals and ions: the enzyme is not affected by 5 mM of Mg2+, Mn2+, or Ca2+
KM: 0.11 mM for 2-nitrophenyl-beta-D-galactopyranoside (pH 6.5, 65°C, mutant E157G); 4.8 mM for 2-nitrophenyl-beta-D-galactopyranoside (pH 6.5, 65°C, mutant E313G); 4.9 mM for 4-nitrophenyl-beta-D-galactopyranoside (pH 6.5, 65°C, wild-type enzyme); 5.2 mM for 4-nitrophenyl-alpha-L-arabinopyranoside (pH 6.5, 65°C, wild-type enzyme); 5.5 mM for 2-nitrophenyl-beta-D-galactopyranoside (pH 6.5, 65°C, wild-type enzyme); 7.3 mM for 2-nitrophenyl-beta-D-fucopyranoside (pH 6.5, 65°C, wild-type enzyme); 18.2 mM for lactulose (pH 6.5, 65°C, wild-type enzyme); 60.8 mM for lactose (pH 6.5, 65°C, wild-type enzyme)
kcat: 0.21 s-1 for 2-nitrophenyl-beta-D-galactopyranoside (pH 6.5, 65°C, mutant E313G); 0.32 s-1 for 2-nitrophenyl-beta-D-galactopyranoside (pH 6.5, 65°C, mutant E157G); 212 s-1 for lactose (pH 6.5, 65°C, wild-type enzyme); 380 s-1 for lactulose (pH 6.5, 65°C, wild-type enzyme); 1345 s-1 for 2-nitrophenyl-beta-D-fucopyranoside (pH 6.5, 65°C, wild-type enzyme); 1740 s-1 for 4-nitrophenyl-alpha-L-arabinopyranoside (pH 6.5, 65°C, wild-type enzyme); 2657 s-1 for 2-nitrophenyl-beta-D-galactopyranoside (pH 6.5, 65°C, wild-type enzyme); 2988 s-1 for 4-nitrophenyl-beta-D-galactopyranoside (pH 6.5, 65°C, wild-type enzyme)
Specific activity: 592 µmol/min/mg (purified native enzyme)
Localisation: cytosol
Source tissue: optimal growth pH is pH 4.0
Variants: E157G (site-directed mutagenesis, altered kinetics compared to the wild-type enzyme); E313G (site-directed mutagenesis, altered kinetics compared to the wild-type enzyme)
pH optimum: 5.5-6.5 (assay at)
Temperature optimum: 65-70 °C (assay at)
Temperature range: 35-85 °C
Thermal stability: 65 °C (3 h, 90% remianing activity); 80 °C (half-life 6 min)
Cloning: gene lacB, construction of a genomic library, DNA and amino acid sequence determination and anaylsis, expression as GST-tagged enzyme in Escherichia coli strain BL21RB791
Purification: native enzyme 46fold by anion exchange and hydrophobic interaction chromatography and gel filtration, recombinant GST-tagged enzyme from Escherichia coli strain BL21RB791 by heat treatment at 60°C and hydrophobic interaction chromatography to over 95% purity
Names used: Aabeta-gal; the enzyme belongs to the glycosyl hydrolase family 42

Butler, J.A.; Hunter, G.D. Stimulation by ribonucleic acid of induced beta-galactosidase formation in Bacillus megaterium (1956), Biochim. Biophys. Acta, 20, 405-406.
Organisms: Priestia megaterium, Priestia megaterium KM / ATCC 13632
Protein: inducible enzyme [Priestia megaterium, Priestia megaterium KM / ATCC 13632]
Natural substrates and products: lactose + H2O -> beta-D-glucose + beta-D-galactose [Priestia megaterium, Priestia megaterium KM / ATCC 13632]
Substrates and products: 2-nitrophenyl beta-D-galactopyranoside + H2O -> 2-nitrophenol + beta-D-galactose [Priestia megaterium, Priestia megaterium KM / ATCC 13632]
Activators (+): the enzyme is 30fold induced by 0.5% lactose, without induction a small basal amount of enzyme activity is present in the cells [Priestia megaterium]
pH optimum: 7.1 (assay at) [Priestia megaterium]
Temperature optimum: 30 °C (assay at) [Priestia megaterium]
Cloning: quantitative expression analysis [Priestia megaterium]

Landman, O.E. Properties and induction of beta-galactosidase in Bacillus megaterium (1957), Biochim. Biophys. Acta, 23, 558-569.
Organisms: Priestia megaterium, Priestia megaterium KM / ATCC 13632
Protein: inducible enzyme [Priestia megaterium, Priestia megaterium KM / ATCC 13632]
Substrates and products: 2-nitrophenyl beta-D-galactopyranoside + H2O -> 2-nitrophenol + beta-D-galactose [Priestia megaterium, Priestia megaterium KM / ATCC 13632]; lactose + H2O -> beta-D-glucose + beta-D-galactose [Priestia megaterium, Priestia megaterium KM / ATCC 13632]; the enzyme hydrolyzes methyl-, butyl-, and phenyl-beta-D-galactosides, no activity with thiomethyl-and thiophenyl-beta-D-galactosides or with methyl-beta-L-arabinoside [Priestia megaterium, Priestia megaterium KM / ATCC 13632]
Metals and ions: Cs+ (stimulates) [Priestia megaterium]; K+ (stimulates) [Priestia megaterium]; Li+ (stimulates) [Priestia megaterium]; Mn2+ (stimulates) [Priestia megaterium]; Na+ (stimulates) [Priestia megaterium]; NH4+ (stimulates) [Priestia megaterium]
Activators (+): D-fructose (slightly stimulating) [Priestia megaterium]; D-glucose (slightly stimulating) [Priestia megaterium]; maltose (slightly stimulating) [Priestia megaterium]; no activation by melibiose and raffinose [Priestia megaterium]; sucrose (slightly stimulating) [Priestia megaterium]
pH optimum: 7.3-8 [Priestia megaterium]
pH range: 6-9 (pH profile) [Priestia megaterium]
Temperature optimum: 40 °C (assay at) [Priestia megaterium]
Thermal stability: 55 °C (5 min, loss of 42% activity in 0.5 M K2HPO4 buffer, no activity loss in 1.5 M K2HP04) [Priestia megaterium]
Stability: non-specific enzyme stabilization by amino acids, overview [Priestia megaterium]
Storage: -20°C, crude enzyme extract, 24 h, fully stable, loss of 49% activity after 12 days, partially purified enzyme is stable for 60 days [Priestia megaterium]
Purification: native enzyme by MnSO4 or streptomycin precipitation, ammonium sulfate fractionation, and starch column electrophoresis [Priestia megaterium]

Wutor, V.C.; Togo, C.A.; Pletschke, B.I. The effect of physico-chemical parameters and chemical compounds on the activity of beta-D-galactosidase (B-GAL), a marker enzyme for indicator microorganisms in water (2007), Chemosphere, 68, 622-627.
Organisms: Escherichia coli
Natural substrates and products: lactose + H2O -> D-glucose + D-galactose
Substrates and products: chlorophenol red beta-D-galactopyranoside + H2O -> chlorophenol red + beta-D-galactose
Metals and ions: Ca2+ (activates at 50-100 mg/l, inhibits at concentrations above 200 mg/l); Fe2+ (activates at 50-100 mg/l, inhibits at concentrations above 200 mg/l); Mg2+ (activates at 50-200 mg/l); nitrate (activates); sulfate (activates)
Inhibitors (-): Ag+; Ca2+ (activates at 50-100 mg/l, inhibits at concentrations above 200 mg/l); Carbonate; chloride; Citric acid (slight inhibition at 200 mg/l); Cu2+; EDTA; Fe2+ (activates at 50-100 mg/l, inhibits at concentrations above 200 mg/l); ferulic acid; sodium hypochlorite
pH optimum: 7.8
pH range: 5-11 (60% of maximal activity at pH 7.5 and pH 9.0)
Temperature optimum: 35 °C (two optima, 35°C and 55°C); 55 °C (two optima, 35°C and 55°C)
Temperature range: 20-65 °C
Application: environmental protection (the presence of coliforms in polluted water is determined enzymatically in situ by directly monitoring the activity of B-GAL through the hydrolysis of the yellow chromogenic subtrate, chlorophenol red beta-D-galactopyranoside, which produces a red chlorophenol red product, assay evaluation, overview)
Names used: B-GAL; beta-D-galactosidase

Gul-Guven, R.; Guven, K.; Poli, A.; Nicolaus, B. Purification and some properties of a beta-galactosidase from the thermoacidophilic Alicyclobacillus acidocaldarius subsp. rittmannii isolated from Antarctica (2007), Enzyme Microb. Technol., 40, 1570-1577.
Organisms: Alicyclobacillus acidocaldarius
Protein: subsp. rittmannii, strain MR1, isolated fom Antarctica, a thermoacidophilic bacterium
Natural substrates and products: lactose + H2O -> D-glucose + D-galactose
Substrates and products: 2-nitrophenyl beta-D-galactopyranoside + H2O -> 2-nitrophenol + beta-D-galactose
Activators (+): constitutive enzyme expression with additional 2fold induction by lactose
Inhibitors (-): D-galactose (competitive product inhibition)
KM: 8.9 mM for 2-nitrophenyl-beta-D-galactopyranoside (pH 6.0, 65°C)
kcat: 17.9 s-1 for 2-nitrophenyl-beta-D-galactopyranoside (pH 6.0, 65°C)
Specific activity: 113 µmol/min/mg (purified enzyme)
Localisation: intracellular
Source tissue: constitutive enzyme expression with additional induction by lactose
pH optimum: 6
Temperature optimum: 65 °C
Purification: native enzyme 163fold to homogeneity by ammonium sulfate, gel filtration, anion exchange chromatography, ultrafiltration, affinity chromatography, and preparative electrophoresis

Pessela, B.C.; Dellamora-Ortiz, G.; Betancor, L.; Fuentes, M.; Guisan, J.M.; Fernandez-Lafuente, R. Modulation of the catalytic properties of multimeric beta-galactosidase from E. coli by using different immobilization protocols (2007), Enzyme Microb. Technol., 40, 310-315.
Organisms: Escherichia coli
Natural substrates and products: lactose + H2O -> D-glucose + D-galactose
Substrates and products: 2-nitrophenyl beta-D-galactopyranoside + H2O -> 2-nitrophenol + beta-D-galactose; the enzyme also exhibits transglycosylation activity with lactose as acceptor
Metals and ions: Mg2+ (activates)
Variants: modulation of the catalytic properties of the enzyme using different supports and immobilization strategies, e.g. bearing glyoxyl, epoxy, or BrCN groups or by glutaraldehyde crosslinking on matrices containing primary amino groups, different derivatives exhibit very different synthetic activity/hydrolytic activity ratios in transglycosylation reactions strongly depending on the experimental conditions, overview
Subunits: oligomer
pH optimum: 5 (transglycosylation assay at); 7 (assay at)
Temperature optimum: 37 °C (assay at)

Pisani, F.M.; Rella, R.; Raia, C.A.; Rozzo, C.; Nucci, R.; Gambacorta, A.; De Rosa, M.; Rossi, M. Thermostable beta-galactosidase from the archaebacterium Sulfolobus solfataricus. Purification and properties (1990), Eur. J. Biochem., 187, 321-328.
Organisms: Saccharolobus solfataricus, Saccharolobus solfataricus MT-4 / DSM 5833
Substrates and products: 2-nitrophenyl beta-D-galactopyranoside + H2O -> 2-nitrophenol + beta-D-galactose [Saccharolobus solfataricus, Saccharolobus solfataricus MT-4 / DSM 5833]; lactose + H2O -> beta-D-glucose + beta-D-galactose [Saccharolobus solfataricus, Saccharolobus solfataricus MT-4 / DSM 5833]; methyl-beta-D-galactopyranoside + H2O -> methanol + beta-D-galactose [Saccharolobus solfataricus, Saccharolobus solfataricus MT-4 / DSM 5833]; the enzyme displays a quite broad specificity, showing wide tolerance regarding the structure of the aglycon moiety, overview [Saccharolobus solfataricus, Saccharolobus solfataricus MT-4 / DSM 5833]; phenyl-beta-D-galactopyranoside + H2O -> phenol + beta-D-galactose [Saccharolobus solfataricus, Saccharolobus solfataricus MT-4 / DSM 5833]
Activators (+): 2-mercaptoethanol (slight activation) [Saccharolobus solfataricus]; cysteine (slight activation) [Saccharolobus solfataricus]; dithiothreitol (slight activation) [Saccharolobus solfataricus]
Inhibitors (-): 4-aminophenyl beta-D-thiogalactopyranoside (competitive inhibition) [Saccharolobus solfataricus]; beta-D-glucose (product inhibition) [Saccharolobus solfataricus]; D-galactal [Saccharolobus solfataricus]; no inhibition by 4-chloromercuribenzoate or N-ethylmaleimide, and by D-galactose and isopropyl beta-D-thiogalactopyranoside [Saccharolobus solfataricus]
Ki: 4 mM for 4-aminophenyl beta-D-thiogalactopyranoside (pH 6.5, 75°C) [Saccharolobus solfataricus]; 12 mM for D-galactal (pH 6.5, 75°C) [Saccharolobus solfataricus]; 96 mM for beta-D-glucose (pH 6.5, 75°C) [Saccharolobus solfataricus]
KM: kinetics and thermodynamics [Saccharolobus solfataricus]; 0.225 mM for 2-nitrophenyl-beta-D-galactopyranoside (pH 6.5, 75°C) [Saccharolobus solfataricus]; 2-3 mM for methyl-beta-D-galactopyranoside (pH 6.5, 30°C) [Saccharolobus solfataricus]; 2.6 mM for phenyl-beta-D-galactopyranoside (pH 6.5, 30°C) [Saccharolobus solfataricus]; 13 mM for lactose (pH 6.5, 30°C) [Saccharolobus solfataricus]
kcat: 114 s-1 for lactose (pH 6.5, 30°C) [Saccharolobus solfataricus]; 166 s-1 for phenyl-beta-D-galactopyranoside (pH 6.5, 30°C) [Saccharolobus solfataricus]; 242 s-1 for methyl-beta-D-galactopyranoside (pH 6.5, 30°C) [Saccharolobus solfataricus]; 5700 s-1 for 2-nitrophenyl-beta-D-galactopyranoside (pH 6.5, 75°C) [Saccharolobus solfataricus]
Specific activity: 116.4 µmol/min/mg (purified enzyme) [Saccharolobus solfataricus]
Subunits: enzyme amino acid composition, overview [Saccharolobus solfataricus]; tetramer (4 * 60000, SDS-PAGE) [Saccharolobus solfataricus]
Molecular weight: 60000 Da (4 * 60000, SDS-PAGE) [Saccharolobus solfataricus]; 220000 Da (glycerol gradient centrifugation) [Saccharolobus solfataricus]; 240000 Da (gel filtration) [Saccharolobus solfataricus]
pH optimum: 6.5 (assay at) [Saccharolobus solfataricus]
pH range: 3.5-10 (pH profile) [Saccharolobus solfataricus]
Temperature optimum: 95 °C [Saccharolobus solfataricus]
Temperature range: 35-95 °C (temperature profile, 3% of maximal activity at 30°C) [Saccharolobus solfataricus]
Thermal stability: 75 °C (purified enzyme, pH 6.5, half-life is 24 h) [Saccharolobus solfataricus]; 80 °C (purified enzyme, pH 6.5, half-life is 10 h) [Saccharolobus solfataricus]; 85 °C (purified enzyme, pH 6.5, half-life is 3 h) [Saccharolobus solfataricus]; 95 °C (purified enzyme, pH 6.5, complete loss of activity after 120 min) [Saccharolobus solfataricus]; 100 °C (purified enzyme, pH 6.5, complete loss of activity after 15 min) [Saccharolobus solfataricus]
Storage: -20°C, purified enzyme, 50 mM sodium phosphate, pH 6.5, and 2.8 mM 4-nitrophenyl-beta-D-galactopyranoside, stable for long periods of storage [Saccharolobus solfataricus]
Purification: soluble, native enzyme 966fold by anion exchange chromatography, precipitation at pH 4.5, dialysis, 4-aminophenyl-beta-D-thiogalactopyranoside affinity chromatography, and another step of anion exchange chromatography to homogeneity [Saccharolobus solfataricus]